Curated chemical-gene interactions, Comparative Toxicogenomics Database
Organism: Gallus gallus

Interactions in context:
- the compound results in increased activity of [NACHRALPHA1 protein binds to CHRNB2 protein] (PMID 24291321)

Compound: Choline (MeSH D002794)
